Chorismate biosynthesis in Ruegeria pomeroyi (strain ATCC 700808 / DSM 15171 / DSS-3) (Silicibacter pomeroyi)

Class: Metabolic intermediate biosynthesis

Sub-pathway: chorismate from D-erythrose 4-phosphate and phosphoenolpyruvate
Step 2 of 7: 3-dehydroquinate synthase, gene aroB (SPO1635), UniProt Q5LSX9, EC 4.2.3.4
  7-phospho-2-dehydro-3-deoxy-D-arabino-heptonate = 3-dehydroquinate + phosphate [RHEA:21968]
  Cofactors: Co(2+), Zn(2+), NAD(+)
  Location: Cytoplasm
  Evidence for the pathway: by sequence model
Step 3 of 7: 3-dehydroquinate dehydratase, gene aroQ (SPO1973), UniProt Q5LRZ7, EC 4.2.1.10
  3-dehydroquinate = 3-dehydroshikimate + H2O [RHEA:21096]
  Evidence for the pathway: by sequence model
Step 5 of 7: Shikimate kinase, gene aroK (SPO1634), UniProt Q5LSY0, EC 2.7.1.71
  shikimate + ATP = 3-phosphoshikimate + ADP + H(+) [RHEA:13121]
  Cofactors: Mg(2+)
  Location: Cytoplasm
  Function: Catalyzes the specific phosphorylation of the 3-hydroxyl group of shikimic acid using ATP as a cosubstrate.
  Evidence for the pathway: by sequence model
Step 7 of 7: Chorismate synthase, gene aroC (SPO0267), UniProt Q5LX60, EC 4.2.3.5
  5-O-(1-carboxyvinyl)-3-phosphoshikimate = chorismate + phosphate [RHEA:21020]
  Cofactors: FMNH2
  Evidence for the pathway: by sequence model
